Organism: Homo sapiens
Source: CancerGeneCensus, tumour types somatic

Members (4):
1. NUMA1, RARA, TRIM24, ZBTB16

Category: APL